YNCD0015C (SGD:S000006601)
GO-CAM causal activity model. Organism: Saccharomyces cerevisiae S288C.

Annotated activities:
- YNCD0015C acts in translational elongation [curator inference: PMID 9023104]
- YNCD0015C has triplet codon-amino acid adaptor activity [match to sequence model: PMID 9023104]
Other statements:
- YNCD0015C (located in cytosol) [curator inference: PMID 9023104]